Pathway figure: Signalling pathway and endogenous antagonists of IL-1B and IL-18
Paper: IL–1β and IL–18: inflammatory markers or mediators of hypertension?. S M Krishnan, et al. Br J Pharmacol. 2014 Dec;171(24):5589-5602. PMC4290704, F1
Automatic matches of the figure's words to Homo sapiens gene names (unchecked): IL18BP, IL1R2, IL1B, MYD88

Caption: Signalling pathway and endogenous antagonists of IL-1β and IL-18. Binding of IL-1β to IL-1R1 and IL-18 to IL-18Rα is facilitated by the accessory proteins IL-1RAcP and IL-18Rβ, respectively, resulting in recruitment of the adapter proteins myeloid differentiation factor 88 (MyD88), IL-1 receptor-associated kinase (IRAK) and TNF receptor-associated factor (TRAF), which then causes NF-κB activation. Endogenous inhibitory molecules also exist for both cytokines. For IL-1β, these include an IL-1R antagonist (IL-1Ra), which competes with the IL-1RI for IL-1β binding, as well as a second IL-1β receptor, IL-1RII. The membrane-bound form of IL-1RII receptor contains a short cytosolic signalling domain whereas the soluble form of IL-1RII contains only the extracellular portion of the receptor. Thus, while they bind IL-1β, they fail to support the activation of intracellular signal transduction pathways. Similarly, the actions of IL-18 are negatively regulated by a binding protein known as IL-18BP.
